CTP biosynthesis via de novo pathway in Mycoplasmoides genitalium (strain ATCC 33530 / DSM 19775 / NCTC 10195 / G37) (Mycoplasma genitalium)

Class: Pyrimidine metabolism

Sub-pathway: UDP from UMP (UMPK route)
Step 1 of 1: Uridylate kinase, gene pyrH (MG434), UniProt P47672, EC 2.7.4.22
  UMP + ATP = UDP + ADP [RHEA:24400]
  Regulation: Inhibited by UTP.
  Location: Cytoplasm
  Function: Catalyzes the reversible phosphorylation of UMP to UDP.
  Evidence for the pathway: by sequence model
